MNXR187845: glutathione peroxidase

Reaction: 2 glutathione (MNXM490899) + H2O2 (MNXM732620) = 2 H2O (WATER)
Not balanced or not checked.
Compounds:
- glutathione (MNXM490899; chebi:57925), C10H16N3O6S, charge -1, SMILES [NH3+][C@@H](CCC(=O)N[C@@H](CS)C(=O)NCC(=O)[O-])C(=O)[O-]
- H2O2 (MNXM732620; chebi:16240), H2O2, charge 0, SMILES [H]OO[H]
- H2O (WATER; mnx:WATER), H2O, charge 0, SMILES [H]O[H]
EC numbers: 1.11.1.9 (glutathione peroxidase)

The same reaction in each source database:
- ModelSEED rxn48170: H2O2 + 2 GSH = 2 H2O
